APIP: innate immunity interactions
Curated in InnateDB. Organism: Homo sapiens.

- APIP interacts with ELAVL1 (physical association; APIP rna). anti bait coimmunoprecipitation, epithelial cell, cervical cancer cell line, PMID 19322201
- APIP physically associates with APIP (physical association). pull down, epithelial cell, embryonic kidney cell line, PMID 16189514; affinity chromatography technology, PMID 16189514